Text mining of the figure suggests these Homo sapiens genes: BDNF, GRB2, PDK1, MTOR, BAX

Caption: A general scheme, illustrating BDNF-TrkB signaling through three main pathways in the neuronal cell (NC).Notes: PLCγ pathway results in activation of neuronal plasticity and long-term memory formation via PKC, TRPC, and transcriptional factor CREB. Also PLCγ activates inositol trisphosphate receptor (IP3R) via IP3 to release intracellular calcium (Ca2+) from sarcoplasmatic reticulum (SR). PI3K-Akt pathway activates CREB and causes further downstream activation of mTOR, which stimulates protein synthesis in neuronal dendrites leading to cell growth, proliferation, and synaptic plasticity. Also, PI3K-Akt pathway blocks Bax protein causing antiapoptotic action. Mitogen-activated protein kinases (MAPK) cascade results in activation of transcriptional factor CREB with further stimulation of cell growth, differentiation, protection, releasing of neurotransmitters, and memory formation.Abbreviations: BDNF, brain-derived neurotrophic factor; TrkB, tropomyosin receptor kinase B; PLCγ, phospholipase Cγ; PKC, protein-kinase C; TRPC, transient receptors potential channels; CREB, cyclic adenosine monophosphate response element-binding protein; Shc, Src-homology 2 domain containing transforming protein; Grb-2, growth factor receptor-binding protein 2; IP3, inositol triphosphate; PIP2, phosphatidylinositol 4,5-biphosphate; DAG, diacylglycerol; CaMKII, Ca2+/calmodulin-dependent protein kinase 2; PI3K, phosphoinositide 3-kinase; PKB, protein kinase B; PDK1, phosphoinositide-dependent kinase-1; Bax, B-cell lymphoma 2 associated X protein; mTOR, mammalian target of rapamycin; SOS, son of sevenless; Ras, rat sarcoma; GTP, guanosine triphosphate; B-Raf, rapid accelerated fibrosarcoma B; ERK, extracellular signal-regulated kinases.
Paper: Targeted delivery of brain-derived neurotrophic factor for the treatment of blindness and deafness. Igor Khalin, et al. Int J Nanomedicine. 2015;10:3245-3267. PMC4425321, F1
Pathway figure: General scheme, illustrating BDNF-TrkB signaling through three main pathways in the neuronal cell (NC).Notes: PLCG pathway results in activation of neuronal plasticity and long-term memory formation via PKC, TRPC, and transcriptional factor CREB
